EC 3.7.1.26: 2,4-didehydro-3-deoxy-L-rhamnonate hydrolase (BRENDA)
BRENDA pathways: degradation of hexoses
MetaCyc pathways: D-arabinose degradation IV; D-xylose degradation VI; L-arabinose degradation V; L-fucose degradation II; L-rhamnose degradation III

Protein:
- Sphingomonas sp., Sphingomonas sp. SKA58 [Watanabe 2009]

Natural substrates and products:
- 2,4-didehydro-3-deoxy-L-rhamnonate + H2O -> pyruvate + (S)-lactate (the enzyme participates in an L-rhamnose degradation pathway); Sphingomonas sp., Sphingomonas sp. SKA58 [Watanabe 2009]

Substrates and products:
- 2,4-didehydro-3-deoxy-L-rhamnonate + H2O -> pyruvate + (S)-lactate; Sphingomonas sp., Sphingomonas sp. SKA58 [Watanabe 2009]

Function:
- physiological function (the enzyme participates in an L-rhamnose degradation pathway); Sphingomonas sp. [Watanabe 2009]

Cloning:
- expression in Escherichia coli cells as (His)6-tagged enzyme; Sphingomonas sp. [Watanabe 2009]

Names used:
- L-2,4-diketo-3-deoxyrhamnonate hydrolase; Sphingomonas sp. [Watanabe 2009]
- lra6; Sphingomonas sp. [Watanabe 2009]

References:
[Watanabe 2009] Watanabe, S.; Makino, K. Novel modified version of nonphosphorylated sugar metabolism - an alternative L-rhamnose pathway of Sphingomonas sp. (2009), FEBS J., 276, 1554-1567 .